Development of a hybrid model for a partially known intracellular signaling pathway through correction term estimation and neural network modeling
Development of a hybrid model for a partially known intracellular signaling pathway through correction term estimation and neural network modeling. Dongheon Lee, et al. PLoS Comput Biol. 2020 Dec;16(12):e1008472. PMC7769624, F10

. A schematic illustration of the LPS-induced NFκB signaling pathway.

Candidate Homo sapiens genes, from OCR of the figure and alias matching: MYD88, TLR4, TRAF6
